aromatic desulfoglucosinolate sulfotransferase
Rhea reaction RHEA:52736

Enzyme classification: EC 2.8.2.24, aromatic desulfoglucosinolate sulfotransferase
Equation: (Z)-indolylmethyl desulfoglucosinolate + 3'-phosphoadenylyl sulfate = (Z)-glucobrassicin + adenosine 3',5'-bisphosphate + H(+)
Left side:
- (Z)-indolylmethyl desulfoglucosinolate: CHEBI:136527; formula C16H20N2O6S, charge 0; SMILES OC[C@H]1O[C@@H](S/C(Cc2c[nH]c3ccccc23)=N\O)[C@H](O)[C@@H](O)[C@@H]1O
- 3'-phosphoadenylyl sulfate [3'-phosphonato-5'-adenylyl sulfate(4−)]: CHEBI:58339; formula C10H11N5O13P2S, charge -4; SMILES Nc1ncnc2c1ncn2[C@@H]1O[C@H](COP(=O)([O-])OS(=O)(=O)[O-])[C@@H](OP(=O)([O-])[O-])[C@H]1O
Right side:
- (Z)-glucobrassicin [(Z)-glucobrassicin(1−)]: CHEBI:187898; formula C16H19N2O9S2, charge -1; SMILES O=S(=O)([O-])O/N=C(/Cc1c[nH]c2ccccc12)S[C@@H]1O[C@H](CO)[C@@H](O)[C@H](O)[C@H]1O
- adenosine 3',5'-bisphosphate [adenosine 3',5'-bismonophosphate(4−)]: CHEBI:58343; formula C10H11N5O10P2, charge -4; SMILES Nc1ncnc2c1ncn2[C@@H]1O[C@H](COP(=O)([O-])[O-])[C@@H](OP(=O)([O-])[O-])[C@H]1O
- H(+) [hydron]: CHEBI:15378; formula H, charge 1; SMILES [H+]
Reaction SMILES (left to right): OC[C@H]1O[C@@H](S/C(C/C2=C/NC3=CC=CC=C32)=N\O)[C@H](O)[C@@H](O)[C@@H]1O.NC1=NC=NC2=C1N=CN2[C@@H]1O[C@H](COP(=O)([O-])OS(=O)(=O)[O-])[C@@H](OP(=O)([O-])[O-])[C@H]1O>>O=S(=O)([O-])O/N=C(/C/C1=C/NC2=CC=CC=C21)S[C@@H]1O[C@H](CO)[C@@H](O)[C@H](O)[C@H]1O.NC1=NC=NC2=C1N=CN2[C@@H]1O[C@H](COP(=O)([O-])[O-])[C@@H](OP(=O)([O-])[O-])[C@H]1O.[H+]
Status: approved, chemically balanced.
Gene Ontology function: GO:0047364 aromatic desulfoglucosinolate sulfotransferase activity
Cross-references: MetaCyc RXN-1443; KEGG R08167

Enzymes curated in Swiss-Prot (1 proteins, 1 organisms):
- Arabidopsis thaliana (Mouse-ear cress): SOT16, Cytosolic sulfotransferase 16 (Q9C9D0; experimental; PMID:19077143)

Literature: PMID:16367753, PMID:2524977, PMID:19077143
